Pyruvate Decarboxylation to Acetyl-CoA (SMP0002095, PW002083)

Organism: Escherichia coli
Category: Metabolite Pathway / Metabolic

Description
The multi-enzyme complex catalyze three reactions that constitute a cycle, which is an essential source of acetyl-CoA. Pyruvate dehydrogenase E1 and dihydrolipoyllysine-residue acetyltransferase catalyzes pyruvic acid to acetyl-CoA and CO2. Acetyl-CoA is required for the TCA cycle. Lipoamide dehydrogenase reduces NAD+ to NADH.

Proteins
lipoamide dehydrogenase (lpd, P0A9P0); Pyruvate dehydrogenase E1 component (aceE, P0AFG8); Dihydrolipoyllysine-residue acetyltransferase component of pyruvate dehydrogenase complex (aceF, P06959)

Metabolites
Acetyl-CoA; Carbon dioxide; Coenzyme A; Hydrogen Ion; NAD; NADH; Pyruvic acid; a [pyruvate dehydrogenase E2 protein] N6-S-acetyldihydrolipoyl-L-lysine; a [pyruvate dehydrogenase E2 protein] N6-dihydrolipoyl-L-lysine; a [pyruvate dehydrogenase E2 protein] N6-lipoyl-L-lysine

Steps
1. Hydrogen Ion + Pyruvic acid + a [pyruvate dehydrogenase E2 protein] N6-lipoyl-L-lysine => a [pyruvate dehydrogenase E2 protein] N6-S-acetyldihydrolipoyl-L-lysine + Carbon dioxide; enzyme: pyruvate dehydrogenase (aceE); EC 1.2.4.1
2. Coenzyme A + a [pyruvate dehydrogenase E2 protein] N6-S-acetyldihydrolipoyl-L-lysine => a [pyruvate dehydrogenase E2 protein] N6-dihydrolipoyl-L-lysine + Acetyl-CoA; enzyme: Dihydrolipoyllysine-residue acetyltransferase component of pyruvate dehydrogenase complex (aceF)
3. NAD + a [pyruvate dehydrogenase E2 protein] N6-dihydrolipoyl-L-lysine => NADH + Hydrogen Ion + a [pyruvate dehydrogenase E2 protein] N6-lipoyl-L-lysine; enzyme: lipoamide dehydrogenase (lpd)

Linked pathways
Glycolysis and Pyruvate Dehydrogenase (SMP0000807) via Pyruvic acid; TCA Cycle (SMP0000802) via Acetyl-CoA

References
PMID 9655933, PMID 6343085, PMID 8202364, PMID 9278503, PMID 6345153, PMID 16738553, PMID 6352260